Models of RIPK1 regulation by IKKA/B and MK2 phosphorylation
MK2 puts an additional brake on RIPK1 cytotoxic potential. Yves Dondelinger, et al. Cell Death Differ. 2018 Mar;25(3):457-459. PMC5864190, F1

Models of RIPK1 regulation by IKKα/β and MK2 phosphorylation. a RIPK1 regulates signaling downstream of several innate immune receptors. Cell death is generally not the default response of these receptors. Upon ligand binding, RIPK1 is recruited to the receptor signaling complex where its platform function contributes to the activation of the NF-κB and/or MAPK pathways for prosurvival and proinflammatory gene expression. The feedback phosphorylation of RIPK1 by IKKα/β and MK2 maintains RIPK1 in a prosurvival mode. b Certain pathogens, such as the Yersinia genus of bacteria, express inhibitors (YopP/J) of the NF-κB and MAPK pathways in an attempt to evade host defenses. Under these conditions, RIPK1 is not properly phosphorylated by IKKα/β and MK2, which leads to its kinase activation and results in apoptosis. The cell demise generates signals that activate anti-bacterial defenses. c. Certain members of the TNF superfamily, such as TWEAK, induce degradation of a pool of cIAP1/2 to activate the non-canonical NF-κB pathway. The reduced levels of cIAP1/2 in the cell affects proper activation of the MAPK and canonical NF-κB pathways by TNF. As a result, RIPK1 phosphorylation by IKKα/β and MK2 is affected and the cell succumb by RIPK1 kinase-dependent cell death

Automatic matches of the figure's words to Homo sapiens gene names (unchecked): RIPK1, TNF, TLR4
